Transcriptomic Analysis Reveals a Link Between Hippo Signaling Pathway and Macrophages in Lungs of Mice with OVA-Induced Allergic Asthma
Transcriptomic Analysis Reveals a Link Between Hippo Signaling Pathway and Macrophages in Lungs of Mice with OVA-Induced Allergic Asthma. Huan Xiao, et al. J Inflamm Res. 2022;15:423-437. PMC8784274, F3

Hub genes of Hippo signaling pathway. (A) Network based on STRING and visualized in Cytoscape of the hub genes of the Hippo signaling pathway. (B) KEGG map of hub genes from Hippo signaling pathway rendered by Pathview.

Possible Homo sapiens genes, matched automatically to the figure's text: PARD3, TEAD1, ACTB, BBC3, YWHAE, BIRC5, AREG, AJUBA, BMP5, FGF1, SERPINE1, SNAI2, BMPR2, CCND3, TGFB2, AMOT, LAT, MOB1B, SCRIB, ID1, TEAD2, CRB1, BMP6, BMP2, GSK3B, APC2, BMP4, TEAD4, FZD1, FRMD6, CRB2, WNT9A, LATS2, WNT3A, APC, WNT10B, LEF1, WNT5B, PARD6B, WWC1, PARD6G, WNT7A, AXIN2, WNT4, SAV1, FZD4, NKD1, RASSF1, WWTR1, PPP2CB, MYC, SOX2, FZD5, FZD8, PRKCI, NKD2, WNT2B, PPP2R2C
Possible Mus musculus genes, matched automatically to the figure's text: Trp73, Pard3, Tead1, Actb, Bbc3, Ywhae, Birc5, Areg, ap, Ajuba, Bmp5, Fgf1, Serpine1, Snai2, Bmpr2, Ccnd3, Tgfb2, Amot, Lat, Mob1b, Scrib, Smad1, Id1, Tead2, Crb1, Trp53bp2, Bmp6, Smad7, Bmp2, Gsk3b, Apc2, Bmp4, Tead4, Fzd1, Frmd6, Crb2, Wnt9a, Lats2, Wnt3a, Apc, Wnt10b, Lef1, Wnt5b, Pard6b, Wwc1, Pard6g, Wnt7a, Axin2, Wnt4, Sav1, Fzd4, Nkd1, Rassf1, Wwtr1, Ppp2cb, Myc, Sox2, Fzd5, Fzd8, Prkci, Nkd2, Wnt2b, Ppp2r2c
